O-antigen building blocks biosynthesis (E. coli)

Organisms with evidence: Escherichia coli K-12 substr. MG1655
Source: MetaCyc
The source copy stores no step order; order and directions below are inferred from shared metabolites.

Steps:
1. D-glucopyranose 6-phosphate <=> α-D-glucopyranose 1-phosphate (EC 5.4.2.2; PHOSPHOGLUCMUT-RXN)
   enzyme: phosphoglucomutase [Saccharomyces cerevisiae], encoded by PGM2 (YMR105C); inhibited by Li+
   enzyme: phosphoglucomutase [Homo sapiens], encoded by PGM2 (MSTP006)
   enzyme: phosphoglucomutase [Arabidopsis thaliana], encoded by PGM (At5g51820)
   enzyme: phosphoglucomutase [Saccharomyces cerevisiae], encoded by PGM1 (YKL127W)
   enzyme: α-phosphoglucomutase [Bacillus subtilis], encoded by pgcA (BSU09310)
   enzyme: phosphoglucomutase [Pseudomonas aeruginosa], encoded by algC (PA5322); cofactors: Mg2+
   enzyme: α-phosphoglucomutase, gene not recorded (protein StpPGM)
   enzyme: phosphoglucomutase [Homo sapiens], encoded by PGM2 (MSTP006); activated by Mg2+ (allosteric)
   enzyme: phosphoglucomutase [Escherichia coli], encoded by pgm (b0688); cofactors: Mg2+; activated by α-glucose 1,6-bisphosphate, L-cysteine; inhibited by acetyl-CoA (noncompetitive), GTP (noncompetitive), Be2+, p-chloromercuribenzoate, α-glucose 1,6-bisphosphate (competitive), Mn2+, Fe2+, dTDP (noncompetitive), α-D-glucopyranose 1-phosphate (competitive), Cu+, coenzyme A (noncompetitive), Al3+; located in cytosol
   enzyme: phosphoglucomutase [Mycobacterium tuberculosis], encoded by pgmA (I6Y2G3); inhibited by β-D-fructose 2,6-bisphosphate (competitive); located in cytosol
   enzyme: phosphoglucomutase [Homo sapiens], encoded by PGM1 (P36871); cofactors: Mg2+; located in cytoplasm
   enzyme: phosphoglucomutase [Bifidobacterium longum], encoded by pgmA
   enzyme: phosphoglucomutase [Lactococcus lactis], encoded by pgmA
   enzyme: phosphoglucomutase [Solanum tuberosum], encoded by pgm II
   enzyme: phosphoglucomutase [Yersinia enterocolitica (type O:8)], encoded by pgm (A1JQP9)
2. dTTP + α-D-glucopyranose 1-phosphate + H+ => dTDP-α-D-glucose + diphosphate (EC 2.7.7.24; DTDPGLUCOSEPP-RXN)
   enzyme: dTDP-glucose pyrophosphorylase [Escherichia coli], encoded by rffH (b3789); located in cytosol
   enzyme: glucose-1-phosphate thymidylyltransferase [Saccharopolyspora spinosa], encoded by gtt (Q93EK1)
   enzyme: glucose-1-phosphate thymidylyltransferase [Haloferax volcanii], encoded by agl11 (HVO_2057)
   enzyme: glucose-1-phosphate thymidylyltransferase [Streptomyces antibioticus], encoded by oleS (Q9RR29)
   enzyme: glucose-1-phosphate thymidylyltransferase [Saccharopolyspora erythraea], encoded by rfbA (A4FPS2)
   enzyme: glucose-1-phosphate thymidylyltransferase [Escherichia coli], encoded by rmlA (Q6E7F3)
   enzyme: glucose-1-phosphate thymidylyltransferase [Streptomyces sp. KCTC 0041BP], encoded by gerD (Q331R2)
   enzyme: glucose-1-phosphate thymidylyltransferase [Aneurinibacillus thermoaerophilus], encoded by rmlA (Q6T1W3)
   enzyme: glucose-1-phosphate thymidylyltransferase [Streptomyces venezuelae], encoded by desIII (Q9ZGH2), jadQ
   enzyme: glucose-1-phosphate thymidylyltransferase [Actinoalloteichus caeruleus], encoded by novV (Q9L9E6)
   enzyme: dTDP-glucose pyrophosphorylase [Escherichia coli], encoded by rfbA (b2039); cofactors: Mg2+; inhibited by UDP-D-glucose (competitive), diphosphate, dTDP-β-L-rhamnose, dTDP-α-D-glucose; located in cytosol
   enzyme: glucose-1-phosphate thymidylyltransferase, gene not recorded
   enzyme: glucose-1-phosphate thymidylyltransferase [Streptomyces argillaceus], encoded by mtmD (Q194R4)
   enzyme: glucose-1-phosphate thymidylyltransferase [Streptomyces ravidus], encoded by ravd (D1H0J0)
   enzyme: glucose-1-phosphate thymidylyltransferase [Streptomyces fradiae], encoded by tylA1 (Q54143)
   enzyme: glucose-1-phosphate thymidylyltransferase [Streptomyces peucetius subsp. caesius], encoded by dnmL (C6K8M0)
   enzyme: glucose-1-phosphate thymidylyltransferase [Sulfolobus tokodaii], encoded by ST0452 (STK_04520); cofactors: Mg2+
   enzyme: glucose-1-phosphate thymidylyltransferase [Micromonospora megalomicea], encoded by megL
3. dTDP-α-D-glucose => H2O + dTDP-4-dehydro-6-deoxy-α-D-glucopyranose (EC 4.2.1.46; DTDPGLUCDEHYDRAT-RXN)
   enzyme: dTDP-glucose 4,6-dehydratase [Streptomyces sp. KCTC 0041BP], encoded by gerE (Q331R3); cofactors: NAD+
   enzyme: dTDP-glucose 4,6-dehydratase [Escherichia coli], encoded by rmlB (Q6E7F4)
   enzyme: dTDP-glucose 4,6-dehydratase [Aneurinibacillus thermoaerophilus], encoded by rmlB (Q6T1W2)
   enzyme: dTDP-glucose 4,6-dehydratase [Streptomyces venezuelae], encoded by desIV (Q9ZGH3), jadT (Q939Q5)
   enzyme: dTDP-glucose 4,6-dehydratase [Actinoalloteichus caeruleus], encoded by novT (Q9L9E8)
   enzyme: dTDP-glucose 4,6-dehydratase, gene not recorded
   enzyme: dTDP-glucose 4,6-dehydratase [Streptomyces fradiae], encoded by tylA2 (Q54144)
   enzyme: dTDP-glucose 4,6-dehydratase [Escherichia coli], encoded by rfbB (b2041); cofactors: NAD+; inhibited by R'C(R)SH, dTDP-6-deoxy-α-D-glucose (competitive); located in cytosol
   enzyme: dTDP-glucose 4,6-dehydratase [Streptomyces argillaceus], encoded by mtmE (Q194R3)
   enzyme: dTDP-D-glucose 4,6-dehydratase [Streptomyces peucetius subsp. caesius], encoded by dnmM (Q9R5L1); cofactors: NAD+
   enzyme: dTDP-glucose 4,6-dehydratase [Streptomyces ravidus], encoded by ravE (D1H0J1); cofactors: NAD+
   enzyme: dTDP-glucose 4,6-dehydratase [Streptomyces antibioticus], encoded by oleE (Q9RR28)
   enzyme: dTDP-glucose-4,6-dehydratase [Haloferax volcanii], encoded by agl12 (HVO_2059)
   enzyme: dTDP-glucose 4,6-dehydratase [Saccharopolyspora erythraea], encoded by gdh (Q54116); cofactors: NAD+; inhibited by dTTP (competitive), dTDP (competitive)
   enzyme: dTDP-glucose 4,6-dehydratase [Escherichia coli], encoded by rffG (b3788); cofactors: NAD+; located in cytosol
   enzyme: dTDP-glucose 4,6-dehydratase [Saccharopolyspora spinosa], encoded by gdh (Q93EK0); activated by NAD+
   enzyme: dTDP-glucose 4,6-dehydratase [Micromonospora megalomicea], encoded by megM
4. dTDP-4-dehydro-6-deoxy-α-D-glucopyranose => dTDP-4-dehydro-β-L-rhamnose (EC 5.1.3.13; DTDPDEHYDRHAMEPIM-RXN)
   enzyme: dTDP-4-dehydrorhamnose 3,5-epimerase [Escherichia coli], encoded by rfbC (b2038); located in cytosol
   enzyme: dTDP-4-dehydrorhamnose 3,5-epimerase [Streptomyces peucetius subsp. caesius], encoded by dnmU (O33707)
   enzyme: dTDP-4-keto-6-deoxyglucose 3,5-epimerase [Saccharopolyspora spinosa], encoded by epi (Q93EK2)
   enzyme: dTDP-4-dehydro-6-deoxy-glucose-3,5-epimerase [Haloferax volcanii], encoded by agl13 (HVO_2056)
   enzyme: dTDP-α-L-rhamnose synthase [Arabidopsis thaliana], encoded by UER1 (At1g63000)
   enzyme: dTDP-4-dehydro-6-deoxy-α-D-glucose 3,5-epimerase [Actinoalloteichus caeruleus], encoded by novW (Q9L9E5)
5. dTDP-4-dehydro-β-L-rhamnose + NADPH + H+ <=> dTDP-β-L-rhamnose + NADP+ (EC 1.1.1.133; DTDPDEHYRHAMREDUCT-RXN)
   enzyme: dTDP-α-L-rhamnose synthase [Arabidopsis thaliana], encoded by UER1 (At1g63000)
   enzyme: dTDP-4-dehydrorhamnose reductase [Haloferax volcanii], encoded by agl14 (HVO_2058)
   enzyme: dTDP-4-dehydrorhamnose reductase [Saccharopolyspora spinosa], encoded by kre (Q93EJ9)
6. α-D-glucose 6-phosphate <=> β-D-fructofuranose 6-phosphate (EC 5.3.1.9; PGLUCISOM-RXN)
   enzyme: phosphoglucose isomerase [Arabidopsis thaliana], encoded by PGI1 (At4g24620); located in plastid
   enzyme: glucose-6-phosphate isomerase [Escherichia coli], encoded by pgi (b4025); inhibited by phosphoenolpyruvate (competitive), D-gluconate 6-phosphate; located in cytosol
   enzyme: phosphohexose isomerase, gene not recorded; inhibited by Hg2+, Ni2+, Sr2+, Zn2+, Cd2+, D-gluconate 6-phosphate (competitive), D-ribulose 5-phosphate (competitive), D-ribose 5-phosphate (competitive)
   enzyme: glucose-6-phosphate isomerase [Saccharomyces cerevisiae], encoded by PGI1 (YBR196C)
   enzyme: glucose-6-phosphate isomerase, gene not recorded (protein cytosolic glucose-6-phosphate isomerase)
   enzyme: glucose-6-phosphate isomerase [Spinacia oleracea], encoded by GPIS; located in cytoplasm
   enzyme: glucose-6-phosphate isomerase [Bifidobacterium bifidum], encoded by pgi
   enzyme: glucose-6-phosphate isomerase [Sulfolobus tokodaii], encoded by ST0242 (STK_02420)
   enzyme: glucose-6-phosphate isomerase [Lactobacillus fermentum], encoded by fruI (Q83XM3)
   enzyme: glucose-6-phosphate isomerase [Lactococcus lactis], encoded by pgi (LL2168)
   enzyme: glucose-6-phosphate isomerase [Homo sapiens], encoded by GPI (P06744)
   enzyme: glucose-6-phosphate isomerase [Mycoplasma pneumoniae], encoded by pgi (MPN_250); located in cytosol
   enzyme: glucose-6-phosphate isomerase [Giardia intestinalis], encoded by GL50803_9115 (E2RTY6)
   enzyme: glucose-6-phosphate isomerase [Pyrococcus furiosus], encoded by pgiA (PF0196)
   enzyme: glucose-6-phosphate isomerase [Thermotoga maritima], encoded by pgi (TM_1385)
   enzyme: glucose-6-phosphate isomerase [Mycobacterium tuberculosis], encoded by pgi (Rv0946c); located in inner membrane (sensu Actinobacteria), cytosol
7. L-glutamine + β-D-fructofuranose 6-phosphate <=> L-glutamate + D-glucosamine 6-phosphate (EC 2.6.1.16; L-GLN-FRUCT-6-P-AMINOTRANS-RXN)
   enzyme: L-glutamine—D-fructose-6-phosphate aminotransferase [Escherichia coli], encoded by glmS (b3729); inhibited by N-iodoacetylglucosamine 6-phosphate (irreversible), L-glutamate (competitive), 2-deoxy-2-amino glucitol-6-phosphate (competitive), 6-diazo-5-oxo-L-norleucine (competitive), pyridoxal 5'-phosphate (competitive), diethylpyrocarbonate, iodoacetamide (irreversible), pyridoxal 5'-phosphate, glutarate semialdehyde (irreversible), N3-(4-methoxyfumaroyl)-L-2,3-diaminopropanoate (competitive), L-glutamate-5-semialdehyde (competitive), N-3-fumaroyl-L-2,3-diaminopropanoate (competitive); located in cytosol
   enzyme: D-glucosamine-6-phosphate synthase [Campylobacter jejuni], encoded by ptmF (Q0P8S8) + ptmA (Q0P8S6)
   enzyme: glucosamine:fructose-6-phosphate aminotransferase, gene not recorded
   enzyme: glucosamine-6-phosphate synthase [Candida albicans], encoded by GFA1 (CAALFM_C302280CA); inhibited by UDP-N-acetyl-α-D-glucosamine (noncompetitive)
   enzyme: glutamine:fructose-6-phosphate amidotransferase [Rattus norvegicus], encoded by Gfpt1 (P82808); inhibited by UDP-N-acetyl-α-D-glucosamine (competitive), 5,5'-dithio-bis-2-nitrobenzoate, 4,4'-dithiodipyridine (competitive), 6-diazo-5-oxo-L-norleucine (competitive)
   enzyme: glutamine—fructose-6-phosphate transaminase [Sulfolobus tokodaii], encoded by glmS (STK_21860)
   enzyme: glucosamine-fructose-6-phosphate aminotransferase [Drosophila melanogaster], encoded by Gfat1 (Q9Y093); inhibited by UDP-N-acetyl-α-D-glucosamine
   enzyme: glutamine:fructose-6-phosphate amidotransferase [Homo sapiens], encoded by GFPT1 (Q06210); inhibited by GMP, UDP-N-acetyl-D-galactosamine, CMP, dTMP, UMP, N-acetyl-D-glucosamine 6-phosphate, UDP-N-acetyl-α-D-glucosamine (competitive), AMP, D-glucosamine 6-phosphate (competitive)
   enzyme: L-glutamine-D-fructose-6-phosphate aminotransferase [Arabidopsis thaliana], encoded by GFAT
8. D-glucosamine 6-phosphate <=> α-D-glucosamine 1-phosphate (EC 5.4.2.10; 5.4.2.10-RXN)
   enzyme: phosphoglucosamine mutase [Escherichia coli], encoded by glmM (b3176); cofactors: glucosamine 1,6-diphosphate; located in cytosol
   enzyme: phosphoglucosamine mutase [Sulfolobus tokodaii], encoded by ST0242 (STK_02420)
   enzyme: phosphoglucosamine mutase [Campylobacter jejuni], encoded by pgmL (Q0P8K7)
9. acetyl-CoA + α-D-glucosamine 1-phosphate => N-acetyl-α-D-glucosamine 1-phosphate + coenzyme A + H+ (EC 2.3.1.157; 2.3.1.157-RXN)
   enzyme: glucosamine-1-phosphate N-acetyltransferase [Sulfolobus tokodaii], encoded by ST0452 (STK_04520)
   enzyme: glucosamine-1-phosphate acetyltransferase [Escherichia coli], encoded by glmU (b3730); cofactors: Mg2+; inhibited by N-acetyl-D-muramate, 2-nitro-5-thiocyanobenzoate, 5,5'-dithio-bis-2-nitrobenzoate, N-ethylmaleimide, N-acetyl-α-D-glucosamine 1-phosphate (competitive), N-acetyl-α-D-muramate 1-phosphate, iodoacetamide, p-hydroxymercuribenzoate, UDP-N-acetyl-α-D-muramate, dihydro-UDP-N-acetylmuramate; located in cytosol
10. UTP + N-acetyl-α-D-glucosamine 1-phosphate + H+ => UDP-N-acetyl-α-D-glucosamine + diphosphate (EC 2.7.7.23; NAG1P-URIDYLTRANS-RXN)
   enzyme: UDP-N-acetylglucosamine pyrophosphorylase [Saccharomyces cerevisiae], encoded by QRI1 (YDL103C)
   enzyme: UDP-N-acetylglucosamine pyrophosphorylase [Giardia intestinalis], encoded by UAP (Q8MUP8); cofactors: Mg2+; located in cytosol
   enzyme: UDP-N-acetylglucosamine pyrophosphorylase [Aedes aegypti], encoded by Uap (Q6GW02)
   enzyme: UDP-N-acetylglucosamine diphosphorylase [Sulfolobus tokodaii], encoded by ST0452 (STK_04520); cofactors: Mg2+
   enzyme: N-acetylglucosamine-1-phosphate uridyltransferase [Escherichia coli], encoded by glmU (b3730); cofactors: Mg2+; located in cytosol
   enzyme: UDP-N-acetylglucosamine pyrophosphorylase, gene not recorded (protein UDP-N-acetylglucosamine pyrophosphorylase subunit); activated by Zn2+, Ni2+, Co2+, Mg2+, Mn2+, Cu2+, Fe2+
   enzyme: N-acetylglucosamine-1-phosphate uridylyltransferase [Arabidopsis thaliana], encoded by AT2G35020.1 (At2g35020)
11. UDP-α-D-galactose <=> UDP-α-D-galactofuranose (EC 5.4.99.9; GALPMUT-RXN)
   enzyme: UDP-galactopyranose mutase [Escherichia coli], encoded by glf (b2036); cofactors: FAD; inhibited by UDP-[3-F]galactofuranose (irreversible); located in cytosol
   enzyme: UDP-galactopyranose mutase [Aspergillus fumigatus], encoded by ugmA (Q4W1X2); cofactors: FAD, NAD(P)H
   enzyme: UDP-galactopyranose mutase [Mycobacterium tuberculosis], encoded by glf (Rv3809c); cofactors: FAD

Genes (72): PGM2, PGM, PGM1, pgcA, algC, pgm, pgmA, pgm II, rffH, gtt, agl11, oleS, rfbA, rmlA, gerD, desIII, novV, mtmD, ravd, tylA1, dnmL, ST0452, megL, jadQ, gerE, rmlB, desIV, novT, tylA2, rfbB, jadT, mtmE, dnmM, ravE, oleE, agl12, gdh, rffG, megM, rfbC, dnmU, epi, agl13, UER1, novW, agl14, kre, PGI1, pgi, GPIS, ST0242, fruI, GPI, GL50803_9115, pgiA, glmS, ptmF, ptmA, GFA1, Gfpt1, Gfat1, GFPT1, GFAT, glmM, pgmL, glmU, QRI1, UAP, Uap, AT2G35020.1, glf, ugmA

Identifier: OANTIGEN-PWY
Pathway class: Metabolic Clusters; Sugar Nucleotide Biosynthesis
Sub-pathways: dTDP-beta-L-rhamnose biosynthesis; UDP-N-acetyl-D-glucosamine biosynthesis I
Expected taxonomic range: Thermotogae; Thermodesulfobacteria; Tenericutes; Synergistetes; Spirochaetes; Planctomycetes; Nitrospirae; Gemmatimonadetes; Fusobacteria; FCB group; Elusimicrobia; Dictyoglomi; Deinococcus-Thermus; Deferribacteres; Cyanobacteriota; Chrysiogenetes; Chloroflexi; PVC group; Caldiserica; Bacteroidetes/Chlorobi group; Aquificae; Pseudomonadota
References: PMID 10532377, 7512872, 7517391

Summary:
Lipopolysaccharides (LPS) are a major outer membrane component of Gram-negative bacteria. Unlike the Gram-positives, which have a thick peptidoglycan layer, the Gram-negatives have a single layer of peptidoglycan between the inner and outer lipid bilayer membranes, but their surface is covered with lipopolysaccharides. The presence of LPS in the outer membrane confers stability to the bacterial membrane, protection against bacteriophages and the action of certain antibiotics, as well as protection against the host defence mechanism during infections.

LPS is composed of a lipid moiety (lipid A) that anchors the molecule in the outer membrane, and a polysaccharide moiety that extends out of the cell wall. The polysaccharide moiety is further divided into the core, which is an oligosaccharide consisting of an inner and outer region, and a distal repeating unit known as O-antigen.

The O-specific chain is the part of the LPS that shows the largest variation between species and the part that evokes a specific immune response. Some bacteria do not produce an O-antigen at all (the LPS of these organisms is called rough-type, because these bacteria produce colonies with rough edges when growing on agar plates).

All O-antigens are attached to the core and consist of repeated oligosaccharide units.

Escherichia coli K12 produces an O-antigen composed of four sugars: glucose, N-acetylglucosamine, galactose and rhamnose.

This pathway depicts the synthesis of three of these sugars. UDP-galactose is transformed from its pyranose form to its furanose form. dTTP glucose-1-phosphate is derivatized to dTDP-rhamnose. Fructose-6-phosphate gains an amino group, incorporates an acetate moiety and then acquires a nucleoside diphosphate resulting in UDP-N-acetyl-D-glucosamine. During formation of the repeat unit, the nucleoside diphosphates are removed.

The repeat unit is polymerized and attached to the outer core. Formation and polymerization of the O-antigen repeat unit is not shown here [PMID 7517391, 7512872].
